2-cyclopentyl-4-(5-phenyl-1H-pyrrolo(2,3-b)pyridin-3-yl)-benzoic acid
Fundulus heteroclitus, Comparative Toxicogenomics Database, MeSH C532254

Effects on cell and tissue processes:
- 2-cyclopentyl-4-(5-phenyl-1H-pyrrolo(2,3-b)pyridin-3-yl)-benzoic acid inhibits the reaction [[Aldosterone results in increased excretion] which results in increased transport of Texas red], in Kidney Tubules, Proximal (PMID 36201872)
- 2-cyclopentyl-4-(5-phenyl-1H-pyrrolo(2,3-b)pyridin-3-yl)-benzoic acid inhibits the reaction [[sodium arsenite results in increased excretion] which results in increased transport of Texas red], in Kidney Tubules, Proximal (PMID 36201872)
